EC 3.4.21.93: Proprotein convertase 1 (BRENDA) (part 3 of 3)
Reaction: release of protein hormones, neuropeptides and renin from their precursors, generally by hydrolysis of -Lys-Arg-/- bonds

Wilschanski, M.; Abbasi, M.; Blanco, E.; Lindberg, I.; Yourshaw, M.; Zangen, D.; Berger, I.; Shteyer, E.; Pappo, O.; Bar-Oz, B.; Martin, M.G.; Elpeleg, O. A novel familial mutation in the PCSK1 gene that alters the oxyanion hole residue of proprotein convertase 1/3 and impairs its enzymatic activity (2014), PLoS ONE, 9, e108878.
Organisms: Homo sapiens
Protein: PCSK1 (P29120)
Localisation: extracellular
Variants: N309K (naturally occuring mutation identified in four siblings presenting with congenital diarrhea and various endocrinopathies. The mutation affects the oxyanion hole transition state-stabilizing amino acid within the active site, which is critical for appropriate proprotein maturation and enzyme activity. The N309K mutant protein exhibits normal, though slowed, prodomain removal and is secreted from both HEK-293 and Neuro-2A cells. The secreted enzyme shows no catalytic activity, and is not processed into the 66 kDa form)
Names used: PCSK1

Elferich, J.; Williamson, D.M.; David, L.L.; Shinde, U. Determination of histidine pKa values in the propeptides of furin and proprotein convertase 1/3 using histidine hydrogen-deuterium exchange mass spectrometry (2015), Anal. Chem., 87, 7909-7917 .
Organisms: Homo sapiens
Protein: PCSK1 (P29120)
Localisation: secretory vesicle (enzyme is activated in secretory vesicles at pH 5.5)
Post-translational modification: proteolytic modification (proteolytic activation occurs in secretory vesicles at pH 5.5. The pKa of the conserved histidine in proprotein convertase 1/3 is acid-shifted compared with furin and is consistent with its lower pH of activation)
Cloning: expression in Escherichia coli

Li, J.; Mao, Z.; Huang, J.; Xia, J. PICK1 is essential for insulin production and the maintenance of glucose homeostasis (2018), Mol. Biol. Cell, 29, 587-596 .
Organisms: Mus musculus
Function: physiological function (conditional Pick1-knockout mice lacking protein interacting with C-kinase 1, show elevated proinsulin levels in the circulation and in the pancreatic islets, accompanied by a reduction in the proinsulin processing enzyme prohormone convertase 1/3. The deletion of Pick1 triggers the specific elimination of chromogranin B in pancreatic beta cells)
Source tissue: pancreatic islet

Duhamel, M.; Rodet, F.; Murgoci, A.N.; Desjardins, R.; Gagnon, H.; Wisztorski, M.; Fournier, I.; Day, R.; Salzet, M. The proprotein convertase PC1/3 regulates TLR9 trafficking and the associated signaling pathways (2016), Sci. Rep., 6, 19360 .
Organisms: Mus musculus
Function: physiological function (proprotein convertase PC1/3 regulates the endosomal toll-like receptor TLR9. Under CpG oligodesoxynucleotide challenge, PC1/3 traffics rapidly to colocalize with TLR9 in CpG oligodesoxynucleotide-containing endosomes with acidic pH. In PC1/3 knockdown macrophages, compartmentalization of TLR9 is altered and TLR9 clustered in multivesicular bodies. This clustering of TLR9 in multivesicular bodies dampens the anti-inflammatory STAT3 signalling pathway while it promotes the pro-inflammatory NF-kappaB pathway)
Source tissue: NR-8383 cell